L-phenylalanine biosynthesis in Mycobacterium sp. (strain JLS)

Class: Amino-acid biosynthesis

Sub-pathway: phenylpyruvate from prephenate
Step 1 of 1: Prephenate dehydratase, gene pheA (Mjls_5415), UniProt A3Q7Q1, EC 4.2.1.51
  prephenate + H(+) = 3-phenylpyruvate + CO2 + H2O [RHEA:21648]
